Ortholog: 5-(carboxyamino)imidazole ribonucleotide mutase
KEGG ortholog K01588
Symbol: purE
EC: 5.4.99.18

[Reactions catalysed]
- 5-Carboxyamino-1-(5-phospho-D-ribosyl)imidazole <=> 1-(5-Phospho-D-ribosyl)-5-amino-4-imidazolecarboxylate (R07405)

[Pathways]
- Purine metabolism (map00230)
- Metabolic pathways (map01100)
- Biosynthesis of secondary metabolites (map01110)

[Modules]
- De novo purine biosynthesis, PRPP + glutamine => IMP (M00048)

[Functional classification]
- Enzymes > 5. Isomerases > 5.4  Intramolecular transferases > 5.4.99  Transferring other groups > 5.4.99.18  5-(carboxyamino)imidazole ribonucleotide mutase

[Genes in model organisms]
- Escherichia coli K-12 MG1655: purE
- Bacillus subtilis subsp. subtilis 168: purE
- Mycobacterium tuberculosis H37Rv: purE
- Pseudomonas aeruginosa PAO1: purE
- Synechocystis sp. PCC 6803: purE

[Cross-references]
- COG: COG0041
- GO: 0034023

[References]
- Firestine SM et al. Biochemical role of the Cryptococcus neoformans ADE2 protein in fungal de novo purine biosynthesis. Arch Biochem Biophys 351:123-34 (1998) PMID:9500840
- Tiedeman AA et al. Nucleotide sequence analysis of the purEK operon encoding 5'-phosphoribosyl-5-aminoimidazole carboxylase of Escherichia coli K-12. J Bacteriol 171:205-12 (1989) PMID:2464576
